tele-methylhistamine
Homo sapiens, Comparative Toxicogenomics Database, MeSH C020404

Interactions in context:
- AOC1 protein results in increased metabolism of tele-methylhistamine (PMID 12072962)

Effects on cell and tissue processes:
- [shuanghuang shengbai affects histamine metabolic process] which affects the abundance of tele-methylhistamine, in Lung, Cell Line, Tumor (PMID 36933457)
